Subunit: AP2M1
Organism: Homo sapiens

Complexes listed under this subunit:
1. IRS1, AP2M1 [PDB; PDB:6bnt]
2. CTLA4, AP2M1 [PDB; PDB:1h6e]
3. Stargazin-Glu1-mu2 complex: GRIA1, AP2M1, CACNG2 [CORUM; PMID 24217640]
4. Stargazin-Glu2A-mu2 complex: GRIA2, AP2M1, CACNG2 [CORUM; PMID 24217640]